Organism: Rattus norvegicus
Source: iPTMnet
Note: the organism is that of the substrates

Substrates (phosphorylation sites) (2):
- Ppp1r12a (protein phosphatase 1, regulatory subunit 12A): T697 (UniProt); PMID 10579722
- Tnnt2 (troponin T2, cardiac type): T214 (UniProt); PMID 19381846

Enzyme: RAF1
